Enzyme: L-serine ammonia-lyase
EC 4.3.1.17
Class: Lyases > Carbon-nitrogen lyases > Ammonia-lyases
Systematic name: L-serine ammonia-lyase (pyruvate-forming)
Also called: serine deaminase; L-hydroxyaminoacid dehydratase; L-serine deaminase; L-serine dehydratase; L-serine hydro-lyase (deaminating)

Reaction
* L-serine = pyruvate + NH3 (overall reaction)
* (1a) L-serine = 2-aminoprop-2-enoate + H2O
* (1b) 2-aminoprop-2-enoate = 2-iminopropanoate (spontaneous)
* (1c) 2-iminopropanoate + H2O = pyruvate + NH3 (spontaneous)

Reactions in KEGG
* 2-Iminopropanoate + H2O <=> Pyruvate + Ammonia (R11099)
* Dehydroalanine <=> 2-Iminopropanoate (R11100)
* alpha-Amino acid <=> 2-Oxo acid + Ammonia (R06131)
* L-Serine <=> Pyruvate + Ammonia (R00220)
* L-Serine <=> Dehydroalanine + H2O (R00590)

Substrates
* L-serine; 2-aminoprop-2-enoate; 2-iminopropanoate; H2O

Products
* pyruvate; NH3; 2-aminoprop-2-enoate; H2O; 2-iminopropanoate

Pathways
* Glycine, serine and threonine metabolism (map00260)
* Cysteine and methionine metabolism (map00270)
* Metabolic pathways (map01100)
* Biosynthesis of secondary metabolites (map01110)

Comment
* Most enzymes that catalyse this reaction are pyridoxal-phosphate-dependent, although some enzymes contain an iron-sulfur cluster instead [6]. The reaction catalysed by both types of enzymes involves the initial elimination of water to form an enamine intermediate (hence the enzyme's original classification as EC 4.2.1.13, L-serine dehydratase), followed by tautomerization to an imine form and hydrolysis of the C-N bond. The latter reaction, which can occur spontaneously, is also be catalysed by EC 3.5.99.10, 2-iminobutanoate/2-iminopropanoate deaminase. This reaction is also carried out by EC 4.3.1.19, threonine ammonia-lyase, from a number of sources.

Orthologs
* L-serine/L-threonine ammonia-lyase (SDS, SDH, K17989): human SDS, SDSL; budding yeast CHA1
* L-serine dehydratase (sdaA, sdaB, K01752): human SDS; E. coli sdaA, sdaB, tdcG

History
* EC 4.3.1.17 created 1961 as EC 4.2.1.13, transferred 2001 to EC 4.3.1.17, modified 2014

References
* Ramos F and Wiame JM. Occurrence of a catabolic L-serine (L-threonine) deaminase in Saccharomyces cerevisiae. Eur J Biochem 123:571-6 (1982) PMID:7042346
* Simon D et al. L-serine dehydratase from rat liver. Purification and some properties. Biochim Biophys Acta 321:361-8 (1973) PMID:4750769
* Suda M and Nakagawa H. L-Serine dehydratase (rat liver). Methods Enzymol 17B:346-351 (1971)
* Sagers RD and Carter J. E. L-Serine dehydratase (Clostridium acidiurica). Methods Enzymol 17B:351-356 (1971)
* Robinson WG and Labow R. L-Serine dehydratase (Escherichia coli). Methods Enzymol 17B:356-360 (1971)
* Grabowski R et al. Bacterial L-serine dehydratases: a new family of enzymes containing iron-sulfur clusters. Trends Biochem Sci 18:297-300 (1993) PMID:8236444
* Yamada T et al. Crystal structure of serine dehydratase from rat liver. Biochemistry 42:12854-65 (2003) PMID:14596599
